L-arginine degradation via ADI pathway in Bacillus cereus (strain Q1)

Class: Amino-acid degradation

Sub-pathway: carbamoyl phosphate from L-arginine
Step 2 of 2: Ornithine carbamoyltransferase, gene arcB (BCQ_3918), UniProt B9IXC5, EC 2.1.3.3
  carbamoyl phosphate + L-ornithine = L-citrulline + phosphate + H(+) [RHEA:19513]
  Location: Cytoplasm
  Evidence for the pathway: by sequence model
